Strieter_1992_NaK (CellML model, repository biosimulations/biosimulations-physiome)

Publication: PMID 10894785

protein module
This is the CellML description of the Weinstein 2000 quantitative model of AE1 (Cl/HCO3 exchanger)
renal ion transport kidney medullary collecting duct

Component NaK
  values: K_mNa = 13 mM, K_mK = 1 mM, F = 96485 C per mol, R = 8314.41 mJ per mol per kelvin, T = 300 kelvin
  sigma = 1 / 7 * (exp(Na_ext / 67.3) - 1)
  f_1 = (1 + 0.12 * exp((-0.1) * V * F / (R * T)) + 0.04 * sigma * exp((-V) * F / (R * T)))^(-1)
  J_NaK = J_NaK_max * (Na_int / (Na_int + K_mNa))^3 * (K_ext / (K_ext + K_mK))^2
  I_NaK = f_1 * F * J_NaK